GPATCH3 protein (gene GPATCH3, UniProt A5PKC9, BMDBP01800)

Organism: Bos taurus
Type: enzyme
General function: Involved in nucleic acid binding

Associated metabolites:
trans-Aconitic acid